cdx1a (ZFIN:ZDB-GENE-050510-1)
GO-CAM causal activity model. Organism: Danio rerio.

Annotated activities:
- cdx1a acts causally upstream of or within anterior/posterior axis specification [PMID 16457800]
- cdx1a acts causally upstream of or within pancreas development [PMID 18234725]
- cdx1a acts causally upstream of or within somitogenesis [PMID 15708563]
- cdx1a acts causally upstream of or within retinoic acid receptor signaling pathway [PMID 17953490]
- cdx1a acts causally upstream of or within hindbrain-spinal cord boundary formation [PMID 17507415]
- cdx1a acts causally upstream of or within pronephros development [PMID 17953490]
- cdx1a acts causally upstream of or within hemopoiesis [PMID 16457800]
- cdx1a acts causally upstream of or within rostrocaudal neural tube patterning [PMID 17079270]
- cdx1a acts causally upstream of or within anterior/posterior pattern specification [PMID 18234725]